peptidoglycan tetrapeptide, glycan chain 2 (cpd26011) in ModelSEED biochemistry

formula C18H29N5O9R, charge -1; SMILES *[NH2+][C@@H](C)C(=O)N[C@H](CCC(=O)[O-])C(=O)N[C@@H](CCCC([NH3+])C(=O)[O-])C(=O)N[C@H](C)C(=O)[O-]

Synonyms: CPD0-1183

MetaCyc CPD0-1183

Formed in:
- H2O + peptidoglycan D-alanyl-DAP crosslink <=> peptidoglycan tetrapeptide, glycan chain 1 + peptidoglycan tetrapeptide, glycan chain 2 (rxn26052, EC 3.4.-.-)
- H2O + peptidoglycan DAP-DAP crosslink <=> peptidoglycan tetrapeptide, glycan chain 2 + peptidoglycan tripeptide, glycan chain 1 (rxn26336, EC 3.4.-.-)
Consumed in:
- peptidoglycan tetrapeptide, glycan chain 1 + peptidoglycan tetrapeptide, glycan chain 2 <=> D-Alanine + peptidoglycan DAP-DAP crosslink (rxn26333)